A lipid-related gene of Homo sapiens (LIPID MAPS Proteome Database).

EC Number: 2.4.1.-
Summary: This gene encodes a member of a family of membrane-bound glycoproteins. The encoded protein may synthesize type 1 Lewis antigens, which are elevated in gastrointestinal and pancreatic cancers. Alternatively spliced transcript variants have been observed for this gene, but the full-length nature of some of these variants has not been determined. [provided by RefSeq, Jul 2013]
Function: Catalyzes the transfer of Gal to GlcNAc-based acceptors with a preference for the core3 O-linked glycan GlcNAc(beta1,3)GalNAc structure. Can use glycolipid LC3Cer as an efficient acceptor.
Pathway: Protein modification; protein glycosylation.
Similarity: Belongs to the glycosyltransferase 31 family.
Subcellular Location: Golgi apparatus membrane ; Single-pass type II membrane protein .
Tissue Specificity: Expressed in stomach, jejunum, colon, pancreas, small intestine, testis and gastrointestinal and pancreatic cancer cell lines. Hardly detected in lung, liver, adrenal gland and peripheral blood leukocytes.
KEGG pathways: Glycosphingolipid biosynthesis - globo series; Glycosphingolipid biosynthesis - lacto and neolacto series; Metabolic pathways
GO function: UDP-galactose:beta-N-acetylglucosamine beta-1,3-galactosyltransferase activity (TAS)
GO process: protein glycosylation (TAS)
GO component: endoplasmic reticulum (IDA); Golgi apparatus (IDA); integral component of membrane (IEA)
Domains: Glycosyl transferase, family 31

This is B3GALT5, UDP-Gal:betaGlcNAc beta 1,3-galactosyltransferase, polypeptide 5 (Homo sapiens).